Curated chemical-gene interactions, Comparative Toxicogenomics Database
Organism: organism not stated

The compound results in decreased activity of protein:
- GSK3B (PMID 16055726)

The compound results in increased susceptibility to protein:
- INS (PMID 19228266)

Interactions in context:
- the compound inhibits the reaction [Aspirin results in increased activity of CASP3 protein] (PMID 19706045)
- the compound inhibits the reaction [1-Methyl-4-phenylpyridinium results in decreased expression of CCND1 protein] (PMID 15247282)
- [the compound results in decreased activity of GSK3B protein] which results in increased expression of CTNNB1 (PMID 23872260)
- the compound results in decreased activity of [GSK3A protein binds to GSK3B protein] (PMID 16076840)
- the compound promotes the reaction [Aspirin results in increased expression of PTGS2 protein] (PMID 19706045)

Effects on cell and tissue processes:
- the compound inhibits the reaction [Aspirin results in increased apoptotic process], in Mesenchymal Stem Cells (PMID 19706045)
- the compound affects positive regulation of canonical Wnt signaling pathway (PMID 23872260)

Compound: Lithium Chloride (MeSH D018021)
